MNXR145692: magnesium-protoporphyrin IX chelatase

Reaction: protoporphyrin IX (MNXM1364476) + ATP (MNXM3) + Mg(2+) (MNXM653) + H2O (WATER) = H(+) (MNXM1) + ADP (MNXM40333) + magnesium protoporphyrin (MNXM732748) + phosphate (MNXM9)
Mass and charge balanced.
EC numbers: 6.6.1.1 (magnesium chelatase)

The same reaction in each source database:
- KEGG R03877 (magnesium-protoporphyrin IX chelatase): ATP + Protoporphyrin + Magnesium cation + H2O <=> ADP + Orthophosphate + Magnesium protoporphyrin + 2 H+
- SABIO-RK 3625: ATP + H2O + Mg2+ + Protoporphyrin = ADP + Phosphate + 2 H+ + Magnesium protoporphyrin
